Curated chemical-gene interactions, Comparative Toxicogenomics Database
Organism: Rattus norvegicus

The compound results in decreased activity of protein:
- Tgfb1 (PMID 23542815)

Interactions in context:
- the compound inhibits the reaction [Arsenic Trioxide results in increased expression of BAX protein] (PMID 23542815)
- the compound inhibits the reaction [Arsenic Trioxide results in decreased expression of BCL2 protein] (PMID 23542815)
- the compound inhibits the reaction [Arsenic Trioxide results in increased activity of CASP3 protein] (PMID 23542815)
- the compound inhibits the reaction [Arsenic Trioxide results in increased phosphorylation of and results in increased activity of MAPK1 protein] (PMID 23542815)
- the compound inhibits the reaction [Arsenic Trioxide results in increased phosphorylation of and results in increased activity of MAPK3 protein] (PMID 23542815)

Effects on cell and tissue processes:
- the compound results in decreased negative regulation of intracellular signal transduction, in Cells, Cultured (PMID 23542815)

Compound: HTS 466284 (MeSH C506615)
